Pathway figure: E3 Ubiquitin Ligases Pellinos as Regulators of Pattern Recognition Receptor Signaling and Immune responses
Paper: E3 Ubiquitin Ligases Pellinos as Regulators of Pattern Recognition Receptor Signaling and Immune responses. Andrei E. Medvedev, et al. Immunol Rev. ;266(1):109-122. PMC4473797, F1
Text mining of the figure suggests these Homo sapiens genes: CD14, MYD88, IRAK4, IRAK1, IRF3, IRF7

Caption: TLRs signal activation of the MyD88-dependent pathway from the plasma membrane (TLR2, TLR4, TLR5) or from endosomes (TLR7, TLR9) to recruit adapter/kinase complexes involving MyD88-IRAKs-TRAF6-TAK1 to mediate activation of NF-κB and expression of pro-inflammatory cytokines and chemokines. TLR7 and TLR9 also utilize the MyD88-IRAK4/1 module to phosphorylate and activate IRF7, leading to induction of type I IFNs. TLR3 and TLR4 employ TRIF to signal from endosomes and to trigger induction of type I IFNs via engagement of the TRAF3/TBK1/IKK-e that phosphorylate and activate IRF3, and signal induction of pro-inflammatory cytokines by RIP-1-mediated activation of TRAF6-TAK1 module to activate MAPKs and NF-κB.
